Protein pupylation in Thermomonospora curvata (strain ATCC 19995 / DSM 43183 / JCM 3096 / KCTC 9072 / NBRC 15933 / NCIMB 10081 / Henssen B9)

Class: Protein modification

Member: Pup--protein ligase, gene pafA (Tcur_2313), UniProt D1A2T1, EC 6.3.1.19
  ATP + [prokaryotic ubiquitin-like protein]-L-glutamate + [protein]-L-lysine = ADP + phosphate + N(6)-([prokaryotic ubiquitin-like protein]-gamma-L-glutamyl)-[protein]-L-lysine.
  Evidence for the pathway: by sequence model
